The Putative Cobalt Transporter (CbtAB) Family (TC 9.B.69)
==========================================================

Transporter Classification Database family. Class 9: Incompletely Characterized Transport Systems; subclass 9.B: Putative transport proteins.

The putative cobalt transporter family consists of two proteins, one (CbtA) of about 230 aas with 6 TMSs, and one (CbtB) of about 70 (60-150) residues, with a single putative TMS. CbtB is possibly a periplasmic or membrane anchored Co2+ binding protein. However, some of the larger homologues have the putative TMS at their C-termini. These proteins are encoded in operons that are subject to regulation by vitamin B12 (Rodionov et al., 2003). They are found in α- and γ-proteobacteria. Their functions are not established.